Source: MiMeDB, the Microbial Metabolites Database

Reactions (main precursor => main product):
CL(14:1(9Z)/14:1(9Z)/18:1(9Z)/24:1(11Z)) => 2-MLCL(14:1(9Z)/0:0/18:1(9Z)/24:1(11Z)); enzyme: Cardiolipin-specific deacylase 1, mitochondrial; found in 2 microbes, among them Saccharomyces cerevisiae, Schizosaccharomyces pombe; source RHEA
CL(14:1(9Z)/14:1(9Z)/18:1(9Z)/24:1(9Z)) => 2-MLCL(14:1(9Z)/0:0/18:1(9Z)/24:1(9Z)); enzyme: Cardiolipin-specific deacylase 1, mitochondrial; found in 2 microbes, among them Saccharomyces cerevisiae, Schizosaccharomyces pombe; source RHEA
CL(14:1(9Z)/14:1(9Z)/18:1(9Z)/26:0) => 2-MLCL(14:1(9Z)/0:0/18:1(9Z)/26:0); enzyme: Cardiolipin-specific deacylase 1, mitochondrial; found in 2 microbes, among them Saccharomyces cerevisiae, Schizosaccharomyces pombe; source RHEA
CL(14:1(9Z)/14:1(9Z)/18:1(9Z)/26:1(11Z)) => 2-MLCL(14:1(9Z)/0:0/18:1(9Z)/26:1(11Z)); enzyme: Cardiolipin-specific deacylase 1, mitochondrial; found in 2 microbes, among them Saccharomyces cerevisiae, Schizosaccharomyces pombe; source RHEA
CL(14:1(9Z)/14:1(9Z)/20:0/20:1(11Z)) => 2-MLCL(14:1(9Z)/0:0/20:0/20:1(11Z)); enzyme: Cardiolipin-specific deacylase 1, mitochondrial; found in 2 microbes, among them Saccharomyces cerevisiae, Schizosaccharomyces pombe; source RHEA
CL(14:1(9Z)/14:1(9Z)/20:0/20:1(13Z)) => 2-MLCL(14:1(9Z)/0:0/20:0/20:1(13Z)); enzyme: Cardiolipin-specific deacylase 1, mitochondrial; found in 2 microbes, among them Saccharomyces cerevisiae, Schizosaccharomyces pombe; source RHEA
CL(14:1(9Z)/14:1(9Z)/20:0/22:0) => 2-MLCL(14:1(9Z)/0:0/20:0/22:0); enzyme: Cardiolipin-specific deacylase 1, mitochondrial; found in 2 microbes, among them Saccharomyces cerevisiae, Schizosaccharomyces pombe; source RHEA
CL(14:1(9Z)/14:1(9Z)/20:0/22:1(11Z)) => 2-MLCL(14:1(9Z)/0:0/20:0/22:1(11Z)); enzyme: Cardiolipin-specific deacylase 1, mitochondrial; found in 2 microbes, among them Saccharomyces cerevisiae, Schizosaccharomyces pombe; source RHEA
CL(14:1(9Z)/14:1(9Z)/20:0/22:1(9Z)) => 2-MLCL(14:1(9Z)/0:0/20:0/22:1(9Z)); enzyme: Cardiolipin-specific deacylase 1, mitochondrial; found in 2 microbes, among them Saccharomyces cerevisiae, Schizosaccharomyces pombe; source RHEA
CL(14:1(9Z)/14:1(9Z)/20:0/24:0) => 2-MLCL(14:1(9Z)/0:0/20:0/24:0); enzyme: Cardiolipin-specific deacylase 1, mitochondrial; found in 2 microbes, among them Saccharomyces cerevisiae, Schizosaccharomyces pombe; source RHEA
CL(14:1(9Z)/15:0/15:0/22:0) => 2-MLCL(14:1(9Z)/0:0/15:0/22:0); enzyme: Cardiolipin-specific deacylase 1, mitochondrial; found in 2 microbes, among them Saccharomyces cerevisiae, Schizosaccharomyces pombe; source RHEA
CL(14:1(9Z)/15:0/15:0/22:1(11Z)) => 2-MLCL(14:1(9Z)/0:0/15:0/22:1(11Z)); enzyme: Cardiolipin-specific deacylase 1, mitochondrial; found in 2 microbes, among them Saccharomyces cerevisiae, Schizosaccharomyces pombe; source RHEA
CL(14:1(9Z)/15:0/15:0/22:1(9Z)) => 2-MLCL(14:1(9Z)/0:0/15:0/22:1(9Z)); enzyme: Cardiolipin-specific deacylase 1, mitochondrial; found in 2 microbes, among them Saccharomyces cerevisiae, Schizosaccharomyces pombe; source RHEA
CL(14:1(9Z)/15:0/15:0/24:0) => 2-MLCL(14:1(9Z)/0:0/15:0/24:0); enzyme: Cardiolipin-specific deacylase 1, mitochondrial; found in 2 microbes, among them Saccharomyces cerevisiae, Schizosaccharomyces pombe; source RHEA
CL(14:1(9Z)/15:0/15:0/24:1(11Z)) => 2-MLCL(14:1(9Z)/0:0/15:0/24:1(11Z)); enzyme: Cardiolipin-specific deacylase 1, mitochondrial; found in 2 microbes, among them Saccharomyces cerevisiae, Schizosaccharomyces pombe; source RHEA
CL(14:1(9Z)/15:0/15:0/24:1(9Z)) => 2-MLCL(14:1(9Z)/0:0/15:0/24:1(9Z)); enzyme: Cardiolipin-specific deacylase 1, mitochondrial; found in 2 microbes, among them Saccharomyces cerevisiae, Schizosaccharomyces pombe; source RHEA
CL(14:1(9Z)/15:0/15:0/26:0) => 2-MLCL(14:1(9Z)/0:0/15:0/26:0); enzyme: Cardiolipin-specific deacylase 1, mitochondrial; found in 2 microbes, among them Saccharomyces cerevisiae, Schizosaccharomyces pombe; source RHEA
CL(14:1(9Z)/15:0/15:0/26:1(11Z)) => 2-MLCL(14:1(9Z)/0:0/15:0/26:1(11Z)); enzyme: Cardiolipin-specific deacylase 1, mitochondrial; found in 2 microbes, among them Saccharomyces cerevisiae, Schizosaccharomyces pombe; source RHEA
CL(14:1(9Z)/15:0/15:0/28:0) => 2-MLCL(14:1(9Z)/0:0/15:0/28:0); enzyme: Cardiolipin-specific deacylase 1, mitochondrial; found in 2 microbes, among them Saccharomyces cerevisiae, Schizosaccharomyces pombe; source RHEA
CL(14:1(9Z)/15:0/15:0/28:1(11Z)) => 2-MLCL(14:1(9Z)/0:0/15:0/28:1(11Z)); enzyme: Cardiolipin-specific deacylase 1, mitochondrial; found in 2 microbes, among them Saccharomyces cerevisiae, Schizosaccharomyces pombe; source RHEA
CL(14:1(9Z)/15:0/15:1(11Z)/16:0) => 2-MLCL(14:1(9Z)/0:0/15:1(11Z)/16:0); enzyme: Cardiolipin-specific deacylase 1, mitochondrial; found in 2 microbes, among them Saccharomyces cerevisiae, Schizosaccharomyces pombe; source RHEA
CL(14:1(9Z)/15:0/15:1(11Z)/16:1(11Z)) => 2-MLCL(14:1(9Z)/0:0/15:1(11Z)/16:1(11Z)); enzyme: Cardiolipin-specific deacylase 1, mitochondrial; found in 2 microbes, among them Saccharomyces cerevisiae, Schizosaccharomyces pombe; source RHEA
CL(14:1(9Z)/15:0/15:1(11Z)/16:1(9Z)) => 2-MLCL(14:1(9Z)/0:0/15:1(11Z)/16:1(9Z)); enzyme: Cardiolipin-specific deacylase 1, mitochondrial; found in 2 microbes, among them Saccharomyces cerevisiae, Schizosaccharomyces pombe; source RHEA
CL(14:1(9Z)/15:0/15:1(11Z)/18:0) => 2-MLCL(14:1(9Z)/0:0/15:1(11Z)/18:0); enzyme: Cardiolipin-specific deacylase 1, mitochondrial; found in 2 microbes, among them Saccharomyces cerevisiae, Schizosaccharomyces pombe; source RHEA
CL(14:1(9Z)/15:0/15:1(11Z)/18:1(11Z)) => 2-MLCL(14:1(9Z)/0:0/15:1(11Z)/18:1(11Z)); enzyme: Cardiolipin-specific deacylase 1, mitochondrial; found in 2 microbes, among them Saccharomyces cerevisiae, Schizosaccharomyces pombe; source RHEA
CL(14:1(9Z)/15:0/15:1(11Z)/18:1(9Z)) => 2-MLCL(14:1(9Z)/0:0/15:1(11Z)/18:1(9Z)); enzyme: Cardiolipin-specific deacylase 1, mitochondrial; found in 2 microbes, among them Saccharomyces cerevisiae, Schizosaccharomyces pombe; source RHEA
CL(14:1(9Z)/15:0/15:1(11Z)/20:0) => 2-MLCL(14:1(9Z)/0:0/15:1(11Z)/20:0); enzyme: Cardiolipin-specific deacylase 1, mitochondrial; found in 2 microbes, among them Saccharomyces cerevisiae, Schizosaccharomyces pombe; source RHEA
CL(14:1(9Z)/15:0/15:1(11Z)/20:1(11Z)) => 2-MLCL(14:1(9Z)/0:0/15:1(11Z)/20:1(11Z)); enzyme: Cardiolipin-specific deacylase 1, mitochondrial; found in 2 microbes, among them Saccharomyces cerevisiae, Schizosaccharomyces pombe; source RHEA
CL(14:1(9Z)/15:0/15:1(11Z)/20:1(13Z)) => 2-MLCL(14:1(9Z)/0:0/15:1(11Z)/20:1(13Z)); enzyme: Cardiolipin-specific deacylase 1, mitochondrial; found in 2 microbes, among them Saccharomyces cerevisiae, Schizosaccharomyces pombe; source RHEA
CL(14:1(9Z)/15:0/15:1(11Z)/22:0) => 2-MLCL(14:1(9Z)/0:0/15:1(11Z)/22:0); enzyme: Cardiolipin-specific deacylase 1, mitochondrial; found in 2 microbes, among them Saccharomyces cerevisiae, Schizosaccharomyces pombe; source RHEA
CL(14:1(9Z)/15:0/15:1(11Z)/22:1(11Z)) => 2-MLCL(14:1(9Z)/0:0/15:1(11Z)/22:1(11Z)); enzyme: Cardiolipin-specific deacylase 1, mitochondrial; found in 2 microbes, among them Saccharomyces cerevisiae, Schizosaccharomyces pombe; source RHEA
CL(14:1(9Z)/15:0/15:1(11Z)/22:1(9Z)) => 2-MLCL(14:1(9Z)/0:0/15:1(11Z)/22:1(9Z)); enzyme: Cardiolipin-specific deacylase 1, mitochondrial; found in 2 microbes, among them Saccharomyces cerevisiae, Schizosaccharomyces pombe; source RHEA
CL(14:1(9Z)/15:0/15:1(11Z)/24:0) => 2-MLCL(14:1(9Z)/0:0/15:1(11Z)/24:0); enzyme: Cardiolipin-specific deacylase 1, mitochondrial; found in 2 microbes, among them Saccharomyces cerevisiae, Schizosaccharomyces pombe; source RHEA
CL(14:1(9Z)/15:0/15:1(11Z)/24:1(11Z)) => 2-MLCL(14:1(9Z)/0:0/15:1(11Z)/24:1(11Z)); enzyme: Cardiolipin-specific deacylase 1, mitochondrial; found in 2 microbes, among them Saccharomyces cerevisiae, Schizosaccharomyces pombe; source RHEA
CL(14:1(9Z)/15:0/15:1(11Z)/24:1(9Z)) => 2-MLCL(14:1(9Z)/0:0/15:1(11Z)/24:1(9Z)); enzyme: Cardiolipin-specific deacylase 1, mitochondrial; found in 2 microbes, among them Saccharomyces cerevisiae, Schizosaccharomyces pombe; source RHEA
CL(14:1(9Z)/15:0/16:0/25:0) => 2-MLCL(16:0/25:0/14:1(9Z)/0:0); enzyme: Cardiolipin-specific deacylase 1, mitochondrial; found in 2 microbes, among them Saccharomyces cerevisiae, Schizosaccharomyces pombe; source RHEA
CL(14:1(9Z)/15:0/16:0/25:1(11Z)) => 2-MLCL(16:0/25:1(11Z)/14:1(9Z)/0:0); enzyme: Cardiolipin-specific deacylase 1, mitochondrial; found in 2 microbes, among them Saccharomyces cerevisiae, Schizosaccharomyces pombe; source RHEA
CL(14:1(9Z)/15:0/16:0/25:1(9Z)) => 2-MLCL(16:0/25:1(9Z)/14:1(9Z)/0:0); enzyme: Cardiolipin-specific deacylase 1, mitochondrial; found in 2 microbes, among them Saccharomyces cerevisiae, Schizosaccharomyces pombe; source RHEA
CL(14:1(9Z)/15:0/16:0/27:0) => 2-MLCL(16:0/27:0/14:1(9Z)/0:0); enzyme: Cardiolipin-specific deacylase 1, mitochondrial; found in 2 microbes, among them Saccharomyces cerevisiae, Schizosaccharomyces pombe; source RHEA
CL(14:1(9Z)/15:0/16:0/27:1(11Z)) => 2-MLCL(16:0/27:1(11Z)/14:1(9Z)/0:0); enzyme: Cardiolipin-specific deacylase 1, mitochondrial; found in 2 microbes, among them Saccharomyces cerevisiae, Schizosaccharomyces pombe; source RHEA
CL(14:1(9Z)/15:0/16:0/27:1(9Z)) => 2-MLCL(16:0/27:1(9Z)/14:1(9Z)/0:0); enzyme: Cardiolipin-specific deacylase 1, mitochondrial; found in 2 microbes, among them Saccharomyces cerevisiae, Schizosaccharomyces pombe; source RHEA
CL(14:1(9Z)/15:0/16:1(11Z)/23:1(11Z)) => 2-MLCL(16:1(11Z)/23:1(11Z)/14:1(9Z)/0:0); enzyme: Cardiolipin-specific deacylase 1, mitochondrial; found in 2 microbes, among them Saccharomyces cerevisiae, Schizosaccharomyces pombe; source RHEA
CL(14:1(9Z)/15:0/16:1(11Z)/23:1(9Z)) => 2-MLCL(16:1(11Z)/23:1(9Z)/14:1(9Z)/0:0); enzyme: Cardiolipin-specific deacylase 1, mitochondrial; found in 2 microbes, among them Saccharomyces cerevisiae, Schizosaccharomyces pombe; source RHEA
CL(14:1(9Z)/15:0/16:1(11Z)/25:0) => 2-MLCL(16:1(11Z)/25:0/14:1(9Z)/0:0); enzyme: Cardiolipin-specific deacylase 1, mitochondrial; found in 2 microbes, among them Saccharomyces cerevisiae, Schizosaccharomyces pombe; source RHEA
CL(14:1(9Z)/15:0/16:1(11Z)/25:1(11Z)) => 2-MLCL(16:1(11Z)/25:1(11Z)/14:1(9Z)/0:0); enzyme: Cardiolipin-specific deacylase 1, mitochondrial; found in 2 microbes, among them Saccharomyces cerevisiae, Schizosaccharomyces pombe; source RHEA
CL(14:1(9Z)/15:0/16:1(11Z)/25:1(9Z)) => 2-MLCL(16:1(11Z)/25:1(9Z)/14:1(9Z)/0:0); enzyme: Cardiolipin-specific deacylase 1, mitochondrial; found in 2 microbes, among them Saccharomyces cerevisiae, Schizosaccharomyces pombe; source RHEA
CL(14:1(9Z)/15:0/16:1(11Z)/27:0) => 2-MLCL(16:1(11Z)/27:0/14:1(9Z)/0:0); enzyme: Cardiolipin-specific deacylase 1, mitochondrial; found in 2 microbes, among them Saccharomyces cerevisiae, Schizosaccharomyces pombe; source RHEA
CL(14:1(9Z)/15:0/16:1(11Z)/27:1(11Z)) => 2-MLCL(16:1(11Z)/27:1(11Z)/14:1(9Z)/0:0); enzyme: Cardiolipin-specific deacylase 1, mitochondrial; found in 2 microbes, among them Saccharomyces cerevisiae, Schizosaccharomyces pombe; source RHEA
CL(14:1(9Z)/15:0/16:1(11Z)/27:1(9Z)) => 2-MLCL(16:1(11Z)/27:1(9Z)/14:1(9Z)/0:0); enzyme: Cardiolipin-specific deacylase 1, mitochondrial; found in 2 microbes, among them Saccharomyces cerevisiae, Schizosaccharomyces pombe; source RHEA
CL(14:1(9Z)/15:0/16:1(9Z)/23:1(11Z)) => 2-MLCL(16:1(9Z)/23:1(11Z)/14:1(9Z)/0:0); enzyme: Cardiolipin-specific deacylase 1, mitochondrial; found in 2 microbes, among them Saccharomyces cerevisiae, Schizosaccharomyces pombe; source RHEA
CL(14:1(9Z)/15:0/16:1(9Z)/23:1(9Z)) => 2-MLCL(16:1(9Z)/23:1(9Z)/14:1(9Z)/0:0); enzyme: Cardiolipin-specific deacylase 1, mitochondrial; found in 2 microbes, among them Saccharomyces cerevisiae, Schizosaccharomyces pombe; source RHEA
CL(14:1(9Z)/15:0/16:1(9Z)/25:0) => 2-MLCL(16:1(9Z)/25:0/14:1(9Z)/0:0); enzyme: Cardiolipin-specific deacylase 1, mitochondrial; found in 2 microbes, among them Saccharomyces cerevisiae, Schizosaccharomyces pombe; source RHEA
CL(14:1(9Z)/15:0/16:1(9Z)/25:1(11Z)) => 2-MLCL(16:1(9Z)/25:1(11Z)/14:1(9Z)/0:0); enzyme: Cardiolipin-specific deacylase 1, mitochondrial; found in 2 microbes, among them Saccharomyces cerevisiae, Schizosaccharomyces pombe; source RHEA
CL(14:1(9Z)/15:0/16:1(9Z)/25:1(9Z)) => 2-MLCL(16:1(9Z)/25:1(9Z)/14:1(9Z)/0:0); enzyme: Cardiolipin-specific deacylase 1, mitochondrial; found in 2 microbes, among them Saccharomyces cerevisiae, Schizosaccharomyces pombe; source RHEA
CL(14:1(9Z)/15:0/16:1(9Z)/27:0) => 2-MLCL(16:1(9Z)/27:0/14:1(9Z)/0:0); enzyme: Cardiolipin-specific deacylase 1, mitochondrial; found in 2 microbes, among them Saccharomyces cerevisiae, Schizosaccharomyces pombe; source RHEA
CL(14:1(9Z)/15:0/16:1(9Z)/27:1(11Z)) => 2-MLCL(16:1(9Z)/27:1(11Z)/14:1(9Z)/0:0); enzyme: Cardiolipin-specific deacylase 1, mitochondrial; found in 2 microbes, among them Saccharomyces cerevisiae, Schizosaccharomyces pombe; source RHEA
CL(14:1(9Z)/15:0/16:1(9Z)/27:1(9Z)) => 2-MLCL(16:1(9Z)/27:1(9Z)/14:1(9Z)/0:0); enzyme: Cardiolipin-specific deacylase 1, mitochondrial; found in 2 microbes, among them Saccharomyces cerevisiae, Schizosaccharomyces pombe; source RHEA
CL(14:1(9Z)/15:0/18:0/23:1(11Z)) => 2-MLCL(18:0/23:1(11Z)/14:1(9Z)/0:0); enzyme: Cardiolipin-specific deacylase 1, mitochondrial; found in 2 microbes, among them Saccharomyces cerevisiae, Schizosaccharomyces pombe; source RHEA
CL(14:1(9Z)/15:0/18:0/23:1(9Z)) => 2-MLCL(18:0/23:1(9Z)/14:1(9Z)/0:0); enzyme: Cardiolipin-specific deacylase 1, mitochondrial; found in 2 microbes, among them Saccharomyces cerevisiae, Schizosaccharomyces pombe; source RHEA
CL(14:1(9Z)/15:0/18:0/25:0) => 2-MLCL(18:0/25:0/14:1(9Z)/0:0); enzyme: Cardiolipin-specific deacylase 1, mitochondrial; found in 2 microbes, among them Saccharomyces cerevisiae, Schizosaccharomyces pombe; source RHEA
CL(14:1(9Z)/15:0/18:0/25:1(11Z)) => 2-MLCL(18:0/25:1(11Z)/14:1(9Z)/0:0); enzyme: Cardiolipin-specific deacylase 1, mitochondrial; found in 2 microbes, among them Saccharomyces cerevisiae, Schizosaccharomyces pombe; source RHEA
CL(14:1(9Z)/15:0/18:0/25:1(9Z)) => 2-MLCL(18:0/25:1(9Z)/14:1(9Z)/0:0); enzyme: Cardiolipin-specific deacylase 1, mitochondrial; found in 2 microbes, among them Saccharomyces cerevisiae, Schizosaccharomyces pombe; source RHEA
CL(14:1(9Z)/15:0/18:1(11Z)/23:1(11Z)) => 2-MLCL(18:1(11Z)/23:1(11Z)/14:1(9Z)/0:0); enzyme: Cardiolipin-specific deacylase 1, mitochondrial; found in 2 microbes, among them Saccharomyces cerevisiae, Schizosaccharomyces pombe; source RHEA
CL(14:1(9Z)/15:0/18:1(11Z)/23:1(9Z)) => 2-MLCL(18:1(11Z)/23:1(9Z)/14:1(9Z)/0:0); enzyme: Cardiolipin-specific deacylase 1, mitochondrial; found in 2 microbes, among them Saccharomyces cerevisiae, Schizosaccharomyces pombe; source RHEA
CL(14:1(9Z)/15:0/18:1(11Z)/25:0) => 2-MLCL(18:1(11Z)/25:0/14:1(9Z)/0:0); enzyme: Cardiolipin-specific deacylase 1, mitochondrial; found in 2 microbes, among them Saccharomyces cerevisiae, Schizosaccharomyces pombe; source RHEA
CL(14:1(9Z)/15:0/18:1(11Z)/25:1(11Z)) => 2-MLCL(18:1(11Z)/25:1(11Z)/14:1(9Z)/0:0); enzyme: Cardiolipin-specific deacylase 1, mitochondrial; found in 2 microbes, among them Saccharomyces cerevisiae, Schizosaccharomyces pombe; source RHEA
CL(14:1(9Z)/15:0/18:1(11Z)/25:1(9Z)) => 2-MLCL(18:1(11Z)/25:1(9Z)/14:1(9Z)/0:0); enzyme: Cardiolipin-specific deacylase 1, mitochondrial; found in 2 microbes, among them Saccharomyces cerevisiae, Schizosaccharomyces pombe; source RHEA
CL(14:1(9Z)/15:0/18:1(9Z)/23:1(11Z)) => 2-MLCL(18:1(9Z)/23:1(11Z)/14:1(9Z)/0:0); enzyme: Cardiolipin-specific deacylase 1, mitochondrial; found in 2 microbes, among them Saccharomyces cerevisiae, Schizosaccharomyces pombe; source RHEA
CL(14:1(9Z)/15:0/18:1(9Z)/23:1(9Z)) => 2-MLCL(18:1(9Z)/23:1(9Z)/14:1(9Z)/0:0); enzyme: Cardiolipin-specific deacylase 1, mitochondrial; found in 2 microbes, among them Saccharomyces cerevisiae, Schizosaccharomyces pombe; source RHEA
CL(14:1(9Z)/15:0/18:1(9Z)/25:0) => 2-MLCL(18:1(9Z)/25:0/14:1(9Z)/0:0); enzyme: Cardiolipin-specific deacylase 1, mitochondrial; found in 2 microbes, among them Saccharomyces cerevisiae, Schizosaccharomyces pombe; source RHEA
CL(14:1(9Z)/15:0/18:1(9Z)/25:1(11Z)) => 2-MLCL(18:1(9Z)/25:1(11Z)/14:1(9Z)/0:0); enzyme: Cardiolipin-specific deacylase 1, mitochondrial; found in 2 microbes, among them Saccharomyces cerevisiae, Schizosaccharomyces pombe; source RHEA
CL(14:1(9Z)/15:0/18:1(9Z)/25:1(9Z)) => 2-MLCL(18:1(9Z)/25:1(9Z)/14:1(9Z)/0:0); enzyme: Cardiolipin-specific deacylase 1, mitochondrial; found in 2 microbes, among them Saccharomyces cerevisiae, Schizosaccharomyces pombe; source RHEA
CL(14:1(9Z)/15:0/20:0/23:1(11Z)) => 2-MLCL(20:0/23:1(11Z)/14:1(9Z)/0:0); enzyme: Cardiolipin-specific deacylase 1, mitochondrial; found in 2 microbes, among them Saccharomyces cerevisiae, Schizosaccharomyces pombe; source RHEA
CL(14:1(9Z)/15:0/20:0/23:1(9Z)) => 2-MLCL(20:0/23:1(9Z)/14:1(9Z)/0:0); enzyme: Cardiolipin-specific deacylase 1, mitochondrial; found in 2 microbes, among them Saccharomyces cerevisiae, Schizosaccharomyces pombe; source RHEA
CL(14:1(9Z)/15:0/20:1(11Z)/23:1(11Z)) => 2-MLCL(20:1(11Z)/23:1(11Z)/14:1(9Z)/0:0); enzyme: Cardiolipin-specific deacylase 1, mitochondrial; found in 2 microbes, among them Saccharomyces cerevisiae, Schizosaccharomyces pombe; source RHEA
CL(14:1(9Z)/15:0/20:1(11Z)/23:1(9Z)) => 2-MLCL(20:1(11Z)/23:1(9Z)/14:1(9Z)/0:0); enzyme: Cardiolipin-specific deacylase 1, mitochondrial; found in 2 microbes, among them Saccharomyces cerevisiae, Schizosaccharomyces pombe; source RHEA
CL(14:1(9Z)/15:0/20:1(13Z)/23:1(11Z)) => 2-MLCL(20:1(13Z)/23:1(11Z)/14:1(9Z)/0:0); enzyme: Cardiolipin-specific deacylase 1, mitochondrial; found in 2 microbes, among them Saccharomyces cerevisiae, Schizosaccharomyces pombe; source RHEA
CL(14:1(9Z)/15:0/20:1(13Z)/23:1(9Z)) => 2-MLCL(20:1(13Z)/23:1(9Z)/14:1(9Z)/0:0); enzyme: Cardiolipin-specific deacylase 1, mitochondrial; found in 2 microbes, among them Saccharomyces cerevisiae, Schizosaccharomyces pombe; source RHEA
CL(14:1(9Z)/15:1(11Z)/15:1(11Z)/16:0) => 2-MLCL(14:1(9Z)/0:0/15:1(11Z)/16:0); enzyme: Cardiolipin-specific deacylase 1, mitochondrial; found in 2 microbes, among them Saccharomyces cerevisiae, Schizosaccharomyces pombe; source RHEA
CL(14:1(9Z)/15:1(11Z)/15:1(11Z)/16:1(11Z)) => 2-MLCL(14:1(9Z)/0:0/15:1(11Z)/16:1(11Z)); enzyme: Cardiolipin-specific deacylase 1, mitochondrial; found in 2 microbes, among them Saccharomyces cerevisiae, Schizosaccharomyces pombe; source RHEA

Reaction type: Deacylation